Enzyme: UDP-N-acetylglucosamine---decaprenyl-phosphate N-acetylglucosaminephosphotransferase
EC 2.7.8.35
Class: Transferases > Transferring phosphorus-containing groups > Transferases for other substituted phosphate groups
Systematic name: UDP-N-acetyl-alpha-D-glucosamine:trans,octacis-decaprenyl-phosphate N-acetylglucosaminephosphotransferase
Also called: GlcNAc-1-phosphate transferase; UDP-GlcNAc:undecaprenyl phosphate GlcNAc-1-phosphate transferase; WecA; WecA transferase

[Reaction]
* UDP-N-acetyl-alpha-D-glucosamine + trans,octacis-decaprenyl phosphate = UMP + N-acetyl-alpha-D-glucosaminyl-diphospho-trans,octacis-decaprenol

[Reactions in KEGG]
* UDP-N-acetyl-alpha-D-glucosamine + Decaprenol phosphate <=> UMP + N-Acetyl-alpha-D-glucosaminyl-diphospho-trans,octacis-decaprenol (R10137)
* UDP-N-acetyl-D-glucosamine + Decaprenol phosphate <=> UMP + GlcNAc-pyrophosphoryldecaprenol (R12075)

[Substrates]
* UDP-N-acetyl-alpha-D-glucosamine; trans,octacis-decaprenyl phosphate

[Products]
* UMP; N-acetyl-alpha-D-glucosaminyl-diphospho-trans,octacis-decaprenol

[Pathways]
* Arabinogalactan biosynthesis - Mycobacterium (map00572)
* Metabolic pathways (map01100)

[Comment]
* Isolated from Mycobacterium tuberculosis and Mycobacterium smegmatis. This enzyme catalyses the synthesis of monotrans,octacis-decaprenyl-N-acetyl-alpha-D-glucosaminyl diphosphate (mycobacterial lipid I), an essential lipid intermediate for the biosynthesis of various bacterial cell envelope components. cf. EC 2.7.8.33, UDP-GlcNAc:undecaprenyl-phosphate GlcNAc-1-phosphate transferase.

[Orthologs]
* UDP-GlcNAc:undecaprenyl-phosphate/decaprenyl-phosphate GlcNAc-1-phosphate transferase (wecA, tagO, K02851): E. coli rfe

[History]
* EC 2.7.8.35 created 2012

[References]
* Jin Y et al. Mycobacterium tuberculosis Rv1302 and Mycobacterium smegmatis MSMEG_4947 have WecA function and MSMEG_4947 is required for the growth of M. smegmatis. FEMS Microbiol Lett 310:54-61 (2010) PMID:20637039
